Gpr149 (MGI:MGI:2443628)
GO-CAM causal activity model. Organism: Mus musculus.

Annotated activities:
- Gpr149 acts causally upstream of or within estrous cycle phase [mutant phenotype: PMID 19887567]
- Gpr149 acts causally upstream of or within preantral ovarian follicle growth [mutant phenotype: PMID 19887567]
- Gpr149 acts causally upstream of or within negative regulation of ovulation [mutant phenotype: PMID 19887567]
- Gpr149 acts causally upstream of or within antral ovarian follicle growth [mutant phenotype: PMID 19887567]